RPL39L (Homo sapiens): relations recorded in Comparative Toxicogenomics Database
This database curates links between chemicals and genes. Its gene-to-gene pairs are inferred by rule, often only because both genes are linked to the same chemical, so the cited papers may not show a direct effect.

RPL39L has its expression controlled by PIK3CA [PMID 20453058].
RPL39L has its state changed by AQP7 [PMID 11972053, 32406909]; AQP9 [PMID 11972053, 19341753, 32406909]; AS3MT [PMID 28537708, 32406909]; CTSL [PMID 23968587, 32406909]; GSTO1 [PMID 16930657, 32406909]; PNP [PMID 12928150, 19248796, 32406909]; SLCO1B1 [PMID 16479312, 32406909].
RPL39L is affected by (-)-epigallocatechin 3-gallate [PMID 22079256]; 17beta-estradiol [PMID 23019147]; Enterolactone [PMID 19167446]; Lactic Acid [PMID 30851411]; aflatoxin B1 [PMID 27153756]; all-trans-retinoic acid [PMID 21934132, 33167477]; arsenite(3-) [PMID 32406909]; benzo[a]pyrene [PMID 27901495]; benzo[a]pyrene diol epoxide I [PMID 20382639]; benzo[e]pyrene [PMID 30157460]; bisphenol A [PMID 25181051, 29275510, 35192832]; cadmium atom [PMID 35301059]; carbamazepine [PMID 25979313]; cobalt dichloride [PMID 19320972, 19376846]; coumestrol [PMID 19167446]; indometacin [PMID 24737281]; methapyrilene [PMID 30157460]; methyl methanesulfonate [PMID 23649840]; methylisothiazolinone [PMID 31629900]; picoxystrobin [PMID 33512557]; potassium chromate [PMID 22079256]; sodium arsenite [PMID 34032870]; sunitinib [PMID 31533062]; temozolomide [PMID 31758290]; ursodeoxycholic acid [PMID 18422935].
RPL39L is affected by valproic acid [PMID 25979313, 29154799].
RPL39L is in a complex with G3BP1.